TrkB and p75NTR pathways in normal hearing and in sensorineural hearing loss
The Role of BDNF as a Biomarker in Cognitive and Sensory Neurodegeneration. Anna Pisani, et al. J Pers Med. 2023 Apr;13(4). PMC10140880, F2

Schematic representation of TrkB and p75NTR pathways in normal hearing and in sensorineural hearing loss. In normal hearing cochlea (A), mBDNF binds TrkB receptor on the plasma membrane of spiral ganglion neurons (SGNs) and activates PI3K/AKT pathway. PI3K phosphorylates and activates AKT (phosphorylation sites indicated by yellow spots), which in turn phosphorylates the transcription factor CREB, which translocates into the nucleus and induces pro-survival gene expression. In damaged cochlea (B), pro-BDNF binds the p75NTR receptor on the SGN plasma membrane and activates signalling proteins such as TRAF6 and JNK, which are involved in the activation of c-JUN and caspases, leading to cell death. IHCs, inner hair cells; OHCs, outer hair cells; Afs, afferent fibres; SGNs, spiral ganglion neurons; TrkB, tropomyosin receptor kinase B; PI3K, phosphatidylinositide 3 kinase; AKT, protein kinase B; CREB, cAMP response element-binding protein; p75NTR, p75 neurotrophin receptor; TRAF6, TNF receptor-associated factor 6; JNK, c-Jun N-terminal kinases; c-JUN, transcription factor Jun.

Text mining of the figure suggests these Homo sapiens genes: NTRK2, NTSR1, CUX1, HCLS1, TCF3, TNFRSF1B, KHSRP, PSIP1, SIGLEC7, NGFR, AKT1, AKT2, AKT3, CREB1, CREB3, CREB5, CREB3L1, CREB3L2, CREB3L3, CREB3L4, CREM, ATF1, ATF2, TRAF6, MAPK8, MAPK9, MAPK10, CASP1, CASP2, CASP4, CASP5, CASP6, CASP8, CASP9, CASP10, CASP12, CASP14, CASP3, CASP7, JUN
